Caption: Multiple effects of EPCR on cancer. In the vasculature, the EPCR-APC–mediated signaling pathway on the endothelium provides an antimetastatic effect by inhibiting the extravasation of tumor cells through down-regulation of vascular adhesion molecules on the endothelium that are involved in tumor cell adhesion and by enhancing barrier integrity of the endothelium. EPCR on tumor cells may increase the metastatic potential as EPCR-APC signaling promotes tumor cell survival, migration, and invasion. In the tumor compartment, EPCR, in general, promotes tumor growth and burden through its survival benefits. However, in malignant pleural mesothelioma (MPM), EPCR suppresses tumor growth by promoting tumor cell apoptosis and/or inhibiting tumor cell proliferation. At present, it is unclear whether specific receptor(s) present on MPM cells or the pleural microenvironment is responsible for the EPCR-mediated tumor cell apoptosis in MPM. TF, tissue factor; PAR1, protease activated receptor-1.
Paper: Endothelial cell protein C receptor: a multiliganded and multifunctional receptor. L. Vijaya Mohan Rao, et al. Blood. 2014 Sep 4;124(10):1553-1562. PMC4155268, F6
Pathway figure: Multiple effects of EPCR on cancer
